A KEGG ortholog group

Pathways
  Cytoskeleton in muscle cells (map04820)

Diseases
  Hypertrophic cardiomyopathy (H00292)

Functional classification
  KEGG Orthology (KO) > Brite Hierarchies > Protein families: genetic information processing > Ubiquitin system
  Enzymes > 2. Transferases > 2.3  Acyltransferases > 2.3.2  Aminoacyltransferases > 2.3.2.27  RING-type E3 ubiquitin transferase
  Ubiquitin system > Ubiquitin ligases (E3) > Single Ring-finger type E3 > TRIM/RBCC proteins

This ortholog is tripartite motif-containing protein 63.
KEGG ortholog K10655
Symbol: TRIM63, MURF1
EC: 2.3.2.27

Genes in model organisms
  Homo sapiens (human): TRIM63
  Mus musculus (house mouse): Trim63
  Rattus norvegicus (rat): Trim63
  Danio rerio (zebrafish): trim63b, trim63a

References
  McElhinny AS et al. Muscle-specific RING finger-1 interacts with titin to regulate sarcomeric M-line and thick filament structure and may have nuclear functions via its interaction with glucocorticoid modulatory element binding protein-1. J Cell Biol 157:125-36 (2002) doi:10.1083/jcb.200108089
